MNXR204114: reaction in the MetaNetX namespace

Reaction: acetaminophen-glutathione-conjugate (MNXM1560552) = glycine (MNXM29) + S-(5-acetamido-2-hydroxyphenyl)cysteine (MNXM681236) + L-glutamate (MNXM741173)
Not balanced or not checked.
Compounds:
- acetaminophen-glutathione-conjugate (MNXM1560552; vmhM:acmpglut), C19H26N4O7S, charge 0, SMILES CC(=O)C(N)CCC(O)=NC(CSC1=C(O)C=CC(N=C(C)O)=C1)C(O)=NCC(=O)O
- glycine (MNXM29; chebi:57305), C2H5NO2, charge 0, SMILES [NH3+]CC(=O)[O-]
- S-(5-acetamido-2-hydroxyphenyl)cysteine (MNXM681236; chebi:133066), C11H14N2O4S, charge 0, SMILES CC(=O)NC1=CC=C(O)C(SCC(N)C(=O)O)=C1
- L-glutamate (MNXM741173; chebi:29985), C5H8NO4, charge -1, SMILES [NH3+][C@@H](CCC(=O)[O-])C(=O)[O-]

The same reaction in each source database:
- VMH ACMPGLUTTRsc: acetaminophen-glutathione-conjugate => L-glutamate + cysteine-conjugate-acetaminophen + Glycine
